trans-Zeatin riboside triphosphate (cpd15133) in ModelSEED biochemistry

formula C15H21N5O14P3, charge -3, mass 588.0; SMILES C/C(=C\CNc1ncnc2c1ncn2[C@@H]1O[C@H](COP(=O)([O-])OP(=O)([O-])OP(=O)([O-])O)[C@@H](O)[C@H]1O)CO; InChIKey AOFQQLZNDSBFLN-HNNGNKQASA-K

Synonyms: 9-ribosyl-trans-zeatin 5'-triphosphate; N-[(2E)-4-hydroxy-3-methylbut-2-en-1-yl]-5'-O-({[(phosphonatooxy)phosphinato]oxy}phosphinato)adenosine; ZTP; tZRTP; zeatin triphosphate

KEGG C16428; MetaCyc CPD-4202; ChEBI 87953

Formed in:
- H2O + NADPH + Isopentenyl-ATP => NADP + 3 H+ + trans-Zeatin riboside triphosphate (rxn11509)
- O2 + Reduced flavoprotein + Isopentenyl-ATP <=> H2O + Oxidized flavoprotein + trans-Zeatin riboside triphosphate (rxn15712)
- NADPH + Isopentenyl-ATP => NADP + trans-Zeatin riboside triphosphate (rxn30828)
- O2 + Isopentenyl-ATP + Reduced flavin <=> H2O + H+ + Flavin + trans-Zeatin riboside triphosphate (rxn42403)
- NADPH + O2 + H+ + Isopentenyl-ATP => H2O + NADP + trans-Zeatin riboside triphosphate (rxn52516)
Consumed in:
- H2O + trans-Zeatin riboside triphosphate => Phosphate + H+ + trans-Zeatin riboside diphosphate (rxn07852)
- trans-Zeatin riboside triphosphate => Phosphate + trans-Zeatin riboside diphosphate (rxn30832)